Caption: ERL1 (light green) is constitutively recycling and follows BFA-sensitive endosomal pathway (Receptor Recycling). EPF1 (orange) and EPFL6 (pink) peptide ligands both activate ERL1 to inhibit stomatal differentiation, trigger ERL1 trafficking via Wm-sensitive MVB/LE to the vacuole (Signal Activation). EPF1-triggered ERL1 trafficking requires the presence of TMM (gray). In contrast, EPFL6 triggers ERL1 trafficking in TMM-independent manner. Stomagen (dark green), which blocks ERL1 signaling, causes stalling of ERL1 in endoplasmic reticulum (ER) (Signal Inhibition). The dominant-negative ERL1ΔK is overwhelmingly plasma-membrane localized and does not undergo normal subcellular trafficking (Dominant Negative). The site of action of each inhibitor/enzyme is indicated in red.
Paper: The manifold actions of signaling peptides on subcellular dynamics of a receptor specify stomatal cell fate. Xingyun Qi, et al. eLife. 2020;9:e58097. PMC7470842, F9
Pathway figure: ERL1 subcellular dynamics triggered by diverse EPF peptides with different biological activities
